tRNA

Organism: Bacillus subtilis 168
Source: SubtiWiki functional category

Parent categories: Information processing > Protein synthesis, modification and degradation > Translation

Genes and their functions:
- trnA-Ala (BSU_tRNA_9): translation
   product: transfer RNA-Ala
- trnA-Ile (BSU_tRNA_8): translation
   product: transfer RNA-Ile
- trnB-Ala (BSU_tRNA_60): translation
   product: transfer RNA-Ala
- trnB-Arg (BSU_tRNA_58): translation
   product: transfer RNA-Arg
- trnB-Asn (BSU_tRNA_70): translation
   product: transfer RNA-Asn
- trnB-Asp (BSU_tRNA_65): translation
   product: transfer RNA-Asp
- trnB-Glu (BSU_tRNA_72): translation
   product: transfer RNA-Glu
- trnB-Gly1 (BSU_tRNA_56): translation
   product: transfer RNA-Gly
- trnB-Gly2 (BSU_tRNA_68): translation
   product: transfer RNA-Gly
- trnB-His (BSU_tRNA_67): translation
   product: transfer RNA-His
- trnB-Ile2 (BSU_tRNA_69): translation
   product: transfer RNA-Ile
- trnB-Leu1 (BSU_tRNA_55): translation
   product: transfer RNA-Leu
- trnB-Leu2 (BSU_tRNA_57): translation
   product: transfer RNA-Leu
- trnB-Lys (BSU_tRNA_54): translation
   product: transfer RNA-Lys
- trnB-Met1 (BSU_tRNA_61): translation
   product: transfer RNA-Met
- trnB-Met2 (BSU_tRNA_64): translation
   product: transfer RNA-Met
- trnB-Met3 (BSU_tRNA_62): translation
   product: transfer RNA-Met
- trnB-Phe (BSU_tRNA_66): translation
   product: transfer RNA-Phe
- trnB-Pro (BSU_tRNA_59): translation
   product: transfer RNA-Pro
- trnB-Ser1 (BSU_tRNA_63): translation
   product: transfer RNA-Ser
- trnB-Ser2 (BSU_tRNA_71): translation
   product: transfer RNA-Ser
- trnB-Thr (BSU_tRNA_53): translation
   product: transfer RNA-Thr
- trnB-Val (BSU_tRNA_52): translation
   product: transfer RNA-Val
- trnD-Asn (BSU_tRNA_29): translation
   product: transfer RNA-Asn
- trnD-Asp (BSU_tRNA_34): translation
   product: transfer RNA-Asp
- trnD-Cys (BSU_tRNA_42): translation
   product: transfer RNA-Cys
- trnD-Gln (BSU_tRNA_40): translation
   product: transfer RNA-Gln
- trnD-Glu (BSU_tRNA_31): translation
   product: transfer RNA-Glu
- trnD-Gly (BSU_tRNA_41): translation
   product: transfer RNA-Gly
- trnD-His (BSU_tRNA_39): translation
   product: transfer RNA-His
- trnD-Leu1 (BSU_tRNA_43): translation
   product: transfer RNA-Leu
- trnD-Leu2 (BSU_tRNA_44): translation
   product: transfer RNA-Leu
- trnD-Met (BSU_tRNA_33): translation
   product: transfer RNA-Met
- trnD-Phe (BSU_tRNA_35): translation
   product: transfer RNA-Phe
- trnD-Ser (BSU_tRNA_30): translation
   product: transfer RNA-Ser
- trnD-Thr (BSU_tRNA_36): translation
   product: transfer RNA-Thr
- trnD-Trp (BSU_tRNA_38): translation
   product: transfer RNA-Trp
   essential: yes
- trnD-Tyr (BSU_tRNA_37): translation
   product: transfer RNA-Tyr
- trnD-Val (BSU_tRNA_32): translation
   product: transfer RNA-Val
- trnE-Arg (BSU_tRNA_79): translation
   product: transfer RNA-Arg
- trnE-Asp (BSU_tRNA_22): translation
   product: transfer RNA-Asp
- trnE-Gly (BSU_tRNA_80): translation
   product: transfer RNA-Gly
- trnE-Met (BSU_tRNA_21): translation
   product: transfer RNA-Met
- trnI-Ala (BSU_tRNA_28): translation
   product: transfer RNA-Ala
- trnI-Arg (BSU_tRNA_26): translation
   product: transfer RNA-Arg
- trnI-Asn (BSU_tRNA_23): translation
   product: transfer RNA-Asn
- trnI-Gly (BSU_tRNA_25): translation
   product: transfer RNA-Gly
- trnI-Pro (BSU_tRNA_27): translation
   product: transfer RNA-Pro
- trnI-Thr (BSU_tRNA_24): translation
   product: transfer RNA-Thr
- trnJ-Ala (BSU_tRNA_20): translation
   product: transfer RNA-Ala
- trnJ-Arg (BSU_tRNA_18): translation
   product: transfer RNA-Arg
- trnJ-Gly (BSU_tRNA_16): translation
   product: transfer RNA-Gly
- trnJ-Leu1 (BSU_tRNA_15): translation
   product: transfer RNA-Leu
- trnJ-Leu2 (BSU_tRNA_17): translation
   product: transfer RNA-Leu
- trnJ-Lys (BSU_tRNA_14): translation
   product: transfer RNA-Lys
- trnJ-Pro (BSU_tRNA_19): translation
   product: transfer RNA-Pro
- trnJ-Thr (BSU_tRNA_13): translation
   product: transfer RNA-Thr
- trnJ-Val (BSU_tRNA_12): translation
   product: transfer RNA-Val
- trnO-Ala (BSU_tRNA_6): translation
   product: transfer RNA-Ala
- trnO-Ile (BSU_tRNA_5): translation
   product: transfer RNA-Ile
- trnQ-Arg (BSU_tRNA_81): translation
   product: transfer RNA-Arg
- trnS-Asn (BSU_tRNA_45): translation
   product: transfer RNA-Asn
- trnS-Gln (BSU_tRNA_48): translation
   product: transfer RNA-Gln
- trnS-Glu (BSU_tRNA_47): translation
   product: transfer RNA-Glu
- trnS-Leu1 (BSU_tRNA_50): translation
   product: transfer RNA-Leu
- trnS-Leu2 (BSU_tRNA_51): translation
   product: transfer RNA-Leu
- trnS-Lys (BSU_tRNA_49): translation
   product: transfer RNA-Lys
- trnS-Ser (BSU_tRNA_46): translation
   product: transfer RNA-Ser
- trnSL-Ala1 (BSU_tRNA_86): translation
   product: transfer RNA-Ala
- trnSL-Arg1 (BSU_tRNA_85): translation
   product: transfer RNA-Arg
- trnSL-Arg2 (BSU_tRNA_84): translation
   product: transfer RNA-Arg
- trnSL-Gln1 (BSU_tRNA_73): translation
   product: transfer RNA-Gln
- trnSL-Gln2 (BSU_tRNA_74): translation
   product: transfer RNA-Gln
- trnSL-Glu1 (BSU_tRNA_11): translation
   product: transfer RNA-Glu
- trnSL-Glu2 (BSU_tRNA_75): translation
   product: transfer RNA-Glu
- trnSL-Gly1 (BSU_tRNA_82): translation
   product: transfer RNA-Gly
- trnSL-Met1 (BSU_tRNA_10): translation
   product: transfer RNA-Met
- trnSL-Ser1 (BSU_tRNA_7): translation
   product: transfer RNA-Ser
- trnSL-Thr1 (BSU_tRNA_76): translation
   product: transfer RNA-Thr
- trnSL-Tyr1 (BSU_tRNA_77): translation
   product: transfer RNA-Tyr
- trnSL-Val1 (BSU_tRNA_78): translation
   product: transfer RNA-Val
- trnSL-Val2 (BSU_tRNA_83): translation
   product: transfer RNA-Val
- trnY-Asp (BSU_tRNA_2): translation
   product: transfer RNA-Asp
- trnY-Glu (BSU_tRNA_3): translation
   product: transfer RNA-Glu
- trnY-Lys (BSU_tRNA_4): translation
   product: transfer RNA-Lys
- trnY-Phe (BSU_tRNA_1): translation
   product: transfer RNA-Phe
